Pathway figure: Biogenesis, assembly, and export of viral messenger ribonucleoproteins in the influenza A virus infected cell
Paper: Biogenesis, assembly, and export of viral messenger ribonucleoproteins in the influenza A virus infected cell. Ashley York, et al. RNA Biol. 2013 Aug 1;10(8):1274-1282. PMC3817148, F1
Text mining of the figure suggests these Homo sapiens genes: NXF1, APP, AAAS, AAA1, XPO1, VTRNA1-1

Caption: Figure 1. The replication cycle of influenza A virus. Influenza A virus infection commences with attachment via the viral HA glycoprotein to host cell receptors that contain terminal α-2,3-linked or α-2,6-linked sialic acids and viral entry by receptor-mediated endocytosis. Acidification of the endosome causes a conformational change in the viral HA protein, exposing a fusion peptide that facilitates viral-endosome membrane fusion, releasing viral RNP complexes into the host cell. Viral RNP complexes are subsequently imported into the host cell nucleus, where the RdRp transcribes and replicates the negative sense vRNA genome. Genomic vRNA is replicated via a complementary positive-sense cRNA that is encapsidated in nucleoprotein and the RdRp. Viral mRNAs are transported to the cytoplasm by the NXF1 pathway for translation of viral proteins. Progeny viral RNP complexes are exported to the cytoplasm via the CRM1 export pathway and are packaged into progeny virions at cell membrane. Progeny virions are released by budding.
